H4C11 (Homo sapiens): relations recorded in NCI Pathway Interaction Database
Pathway Commons derived these pairs by rule from the database's reactions. Any PMIDs belong to those reactions, and may not test the pair.

H4C11 has its state changed by HDAC10 [PMID 8843877, 9139820, 9150135, 9150137, 9651585, 9790534 and 51 more]; HDAC9.